RHEA:69344: lachrymatory-factor synthase

Enzyme classification: EC 5.3.99.12, lachrymatory-factor synthase
Equation: (E)-but-1-en-1-SO-peroxol = (Z)-butanethial oxide
Left side:
- (E)-but-1-en-1-SO-peroxol: CHEBI:183058; formula C4H8OS, charge 0; SMILES CC/C=C/SO
Right side:
- (Z)-butanethial oxide: CHEBI:183060; formula C4H8OS, charge 0; SMILES CCC/C=[S+]\[O-]
Reaction SMILES (left to right): CC/C=C/SO>>CCC/C=[S+]\[O-]
Status: approved, chemically balanced.
Cross-references: MetaCyc RXN-12633
Specific form of: (E)-alk-1-en-1-SO-peroxol = (Z)-alkanethial oxide (RHEA:69336)

Literature: PMID:12384686, PMID:20047275
